Relations of Homo sapiens EDNRB in Comparative Toxicogenomics Database, through Pathway Commons
Gene-to-gene relations here were derived automatically, often by joining two papers through a shared chemical. They need not mean that one gene acts on the other.

EDNRB has its expression controlled by AHR [PMID 25445724]; EDN1; INS [PMID 28628672]; NOG [PMID 27188386]; RARRES2.
EDNRB is affected by (-)-epigallocatechin 3-gallate [PMID 22079256]; 17alpha-ethynylestradiol [PMID 27344345]; 17beta-estradiol [PMID 20660070]; 2,3,7,8-tetrachlorodibenzodioxine [PMID 19465110, 20106945, 22298810, 25445724, 34747641]; 2-palmitoylglycerol [PMID 37199045]; 3-isobutyl-1-methyl-7H-xanthine [PMID 28628672]; 4,4'-sulfonyldiphenol [PMID 31601247]; 5-fluorouracil [PMID 24737281]; Arsenic Trioxide [PMID 19128835, 26705709]; CGP 52608 [PMID 28238834]; Lactic Acid [PMID 30851411]; Phosphorus [PMID 17715259]; Rosiglitazone [PMID 20516393, 21172411]; acetylsalicylic acid [PMID 12126971]; acrylamide [PMID 28959563, 32763439]; all-trans-retinoic acid [PMID 21934132]; amphotericin B [PMID 20849824]; belinostat [PMID 26272509, 27188386]; benzo[a]pyrene [PMID 27901495]; benzo[a]pyrene diol epoxide I [PMID 20382639]; bisphenol A [PMID 27271280, 28628672, 31601247]; bosentan; cadmium atom [PMID 35301059]; cisplatin [PMID 20849824]; cyclophosphamide [PMID 20849824].
EDNRB is affected by dexamethasone [PMID 28628672]; dioxygen [PMID 21926265, 24236059, 34478853]; dorsomorphin [PMID 27188386]; enrasentan; entinostat [PMID 26272509, 27188386]; ethanol [PMID 30319688, 31059573]; fenoterol [PMID 16340002]; fulvestrant [PMID 31601247]; indometacin [PMID 12126971, 28628672]; lead diacetate [PMID 22839698]; malathion [PMID 37047231]; mercury dibromide [PMID 26272509]; methylmercury chloride [PMID 34089799]; mifepristone [PMID 17584828]; nimesulide [PMID 12126971]; panobinostat [PMID 26272509, 27188386]; paracetamol [PMID 21420995, 29067470]; paricalcitol [PMID 17715259]; permethrin [PMID 37047231]; phenylmercury acetate [PMID 26272509, 27188386]; potassium chromate [PMID 22079256]; progesterone [PMID 19690047, 20660070, 21540246]; quercetin [PMID 15309432, 21356098]; rofecoxib [PMID 12126971]; sodium arsenite [PMID 20371982, 28470405, 32068019].
EDNRB is affected by testosterone enanthate [PMID 17440010]; thimerosal [PMID 27188386]; trichostatin A [PMID 24935251, 26272509, 27188386]; valproic acid [PMID 19101580, 23179753, 24383497, 24935251, 25979313, 26272509 and 2 more]; vorinostat [PMID 26272509, 27188386].
EDNRB is in a complex with RORA.